46,XY Sex Reversal 3
Organism: Homo sapiens
Source: DisGeNet, disease

Members (3):
CYP11A1, LHCGR, NR5A1